Pathway figure: Comparative transcriptome profiling of vanilla (Vanilla planifolia) capsule development provides insights of vanillin biosynthesis
Paper: Comparative transcriptome profiling of vanilla (Vanilla planifolia) capsule development provides insights of vanillin biosynthesis. Manuel Gastelbondo, et al. BMC Plant Biol. 2025;25(NA). PMC11916913, F10
Text mining of the figure suggests these Homo sapiens genes: PAM, LRIT1, SHCBP1, SERPINA3, ACTG1, ACTG2, FHL5, ACOT7, ACTBL2, POTEKP, POTEM, COMT, CTH, SLC2A1, PPIG, CYP17A1, CYP19A1, CYP20A1, CYP21A2, CYP24A1, CYP39A1, TBXAS1, CYP46A1, CYP51A1, CYP1A1, CYP1A2, CYP1B1, CYP11A1, CYP11B1, CYP11B2, CYP2A13, CYP2A6, CYP2A7, CYP2B6, CYP2C18, CYP2C19, CYP2C8, CYP2C9, CYP2D6, CYP2D7, CYP2E1, CYP2F1, CYP2J2, CYP2R1, CYP2S1, CYP2U1, CYP2W1, CYP26A1, CYP26B1, CYP26C1, CYP27A1, CYP27B1, CYP27C1, CYP3A4, CYP3A43, CYP3A5, CYP3A7, CYP4A11, CYP4A22, CYP4B1, CYP4F11, CYP4F12, CYP4F2, CYP4F22, CYP4F3, CYP4F8, CYP4V2, CYP4X1, CYP4Z1, CYP7A1, CYP7B1, CYP8B1, PTGIS, C3P1

Caption: Vanillin biosynthetic pathway with highlighted enzymes found from transcriptomic DEG analysis
